(R)-demethyl-4-deoxygadusol (cpd37385) in ModelSEED biochemistry

formula C7H9O5, charge -1; SMILES O=C1C[C@@](O)(CO)CC([O-])=C1O; InChIKey OWHGXOODGNBQRG-SSDOTTSWSA-M

ChEBI 132139

Formed in:
- Sedoheptulose7-phosphate => H2O + Phosphate + H+ + (R)-demethyl-4-deoxygadusol (rxn52819)
- (S)-demethyl-4-deoxygadusol <=> (R)-demethyl-4-deoxygadusol (rxn52915)